SEED subsystem: De Novo Pyrimidine Synthesis

The variants are numbered very simply:

1 - pathway is present
-1 - pathway is not present


------------------------------------------

The PyrI and PyrII situation is described by Swiss Prot as follows (in a description
of a bifunctional version:

DE PyrR bifunctional protein [Includes: Pyrimidine operon regulatory
DE protein; Uracil phosphoribosyltransferase (EC 2.4.2.9) (UPRTase)].
CC -!- FUNCTION: Regulates transcriptional attenuation of the pyrimidine
CC nucleotide (pyr) operon by binding in a uridine-dependent manner
CC to specific sites on pyr mRNA. This disrupts an antiterminator
CC hairpin in the RNA and favors formation of a downstream
CC transcription terminator, leading to a reduced expression of
CC downstream genes (By similarity).
CC -!- FUNCTION: Displays also a weak uracil phosphoribosyltransferase
CC activity which is not physiologically significant (By similarity).
CC -!- CATALYTIC ACTIVITY: UMP + diphosphate = uracil + 5-phospho-alpha-
CC D-ribose 1-diphosphate.


===========================


Note that

Carbamoyl-phosphate synthase small chain (EC 6.3.5.5)
and Carbamoyl-phosphate synthase large chain (EC 6.3.5.5)

are missing in

272844.1 Pyrococcus abyssi GE5
and 70601.1 Pyrococcus horikoshii OT3

although they are both present in Pyrococcus furiosus DSM 3638. It is also worth noting that they are
absent in Aeropyrum pernix K1 (another crenarcheae)


=========
Note that Carbamoyl-phosphate synthase large chain (EC 6.3.5.5)
(pyrAB) has two sections that are homologous. Sometimes, the two
copies occur as separate genes. I have not yet decided what is the
right way to represent the situation. At this point, we sometimes
have versions that are only half as long as the more normal version.
For now, I think that it makes sense to just label everything as "long
chain", even if it contains only one copy of the diverged duplicates.

============

The basic de novo pyrimidine biosynthesis pathway requires

Uracil phosphoribosyltransferase (EC 2.4.2.9)

as a last step. There are a number of archaea in which all of the
steps are cleary present except for this last one. In particular,

Methanocaldococcus jannaschii DSM 2661
Methanopyrus kandleri AV19
Methanosarcina acetivorans C2A
Methanosarcina barkeri
Methanosarcina mazei Go1
Thermoplasma acidophilum DSM 1728
Thermoplasma volcanium GSS1
Ferroplasma acidarmanus
Archaeoglobus fulgidus DSM 4304

On the other hand, many archaeal genomes do contain genes performing
this function:

Pyrococcus furiosus DSM 3638
Pyrococcus abyssi GE5
Methanococcus maripaludis S2
Sulfolobus solfataricus P2
Pyrobaculum aerophilum str. IM2
Sulfolobus tokodaii str. 7
Methanothermobacter thermautotrophicus str. Delta H
Halobacterium sp. NRC-1

So, I believe that it is reasonable to argue that this constitutes a
missing gene that might not be too hard to find.


If one seeks genes in M.jannaschii that act as signatures between
these two sets of organisms, there are no solidly discriminating
signatures. The best are as follows


MJ1097 1.350 diaminopimelate decarboxylase (lysA)
MJ0778 1.350 metal-dependent phosphohydrolase
MJ1113 1.181 Phospho-N-acetylmuramoyl-pentapeptide-transferase (EC 2.7.8.13)
MJ1312 1.181 Fe-S OXIDOREDUCTASE (1.8.-.-)
MJ0225 1.181 conserved hypothetical protein
MJ0655 1.181 LSU ribosomal protein L34E
MJ0657 1.181 LSU ribosomal protein L14E
MJ0151 1.067 transcriptional regulator, putative
MJ0206 1.067 conserved hypothetical protein
MJ0728 1.067 carbon monoxide dehydrogenase, catalytic subunit (cooS)

Of these, I believe that MJ0778 (NP_247763.1,gi|15668959,kegg|mja:MJ0778,uni|Q58188) is the
best candidate.

There is weak functional clustering to

Carbamoyl-phosphate synthase large chain (EC 6.3.5.5)

The clustering occurs in the following genomes:

Methanosarcina barkeri
Methanosarcina acetivorans C2A
Methanocaldococcus jannaschii DSM 2661
Methanococcoides burtonii DSM 6242
Methanococcus maripaludis S2
Methanosarcina mazei Go1

=
=====================================

The

Carbamoyl-phosphate synthase large chain (EC 6.3.5.5)

is split into two pieces in a number of genomes. It was first noted in M.jannaschii,
and it is split in a few other archaea. However, it is also split in a number of bacteria.
I have elected to call the pieces

Carbamoyl-phosphate synthase large chain A (EC 6.3.5.5)
and
Carbamoyl-phosphate synthase large chain B (EC 6.3.5.5)




ScenarioInput CompoundsOutput CompoundsPaint on MapStatus in 240292.3



Pyrimidine metabolism (link to KEGG)